Causal activity model. Organism: Danio rerio.

1. activity of crybb2 [mutant phenotype: PMID 41989229]
   is causally upstream of or within blood vessel morphogenesis [mutant phenotype: PMID 41989229]

2. activity of crybb2 [mutant phenotype: PMID 41989229]
   is causally upstream of or within lens fiber cell development [mutant phenotype: PMID 41989229]

Gene products: crybb2

Model: Lens fiber cell development enabled by crybb2 Drer